Organism: Levilactobacillus brevis (strain ATCC 367 / BCRC 12310 / CIP 105137 / JCM 1170 / LMG 11437 / NCIMB 947 / NCTC 947) (Lactobacillus brevis)

Sub-pathway: UMP from orotate
Step 1 of 2: Orotate phosphoribosyltransferase, gene pyrE (LVIS_2228), UniProt Q03NE4, EC 2.4.2.10
  orotidine 5'-phosphate + diphosphate = orotate + 5-phospho-alpha-D-ribose 1-diphosphate [RHEA:10380]
  Cofactors: Mg(2+)
  Evidence for the pathway: by sequence model

Pathway: UMP biosynthesis via de novo pathway (pyrimidine metabolism) in Levilactobacillus brevis (strain ATCC 367 / BCRC 12310 / CIP 105137 / JCM 1170 / LMG 11437 / NCIMB 947 / NCTC 947) (Lactobacillus brevis).
